Translation in Escherichia coli ETEC H10407
Subsystem of iETEC_1333, a genome-scale metabolic model of Escherichia coli ETEC H10407. It holds 1 reaction and 1 gene.

1. Pseudouridylate synthase (PSUDS)
   2 H+ + Alpha-D-Ribose 5-phosphate + Uracil -> H2O + Pseudouridine 5 phosphate C9H11N2O9P  (cytosol)
   Genes: ETEC_2803
   MetaNetX MNXR103310